SMU1: pathway-derived functional interactions
Reactome functional interaction network. Organism: Homo sapiens.

SMU1 acts on [catalysis, same complex, shared input] ACIN1, BUD13, MFAP1, PNN, PRPF38A, RBMX2, RNPS1, SAP18, SNIP1, UBL5, WBP4, ZMAT2.
SMU1 acts on [catalysis, shared input] AQR, BCAS2, BUD31, CCDC12, CDC5L, CRNKL1, CTNNBL1, CWC15, CWC22, CWC27, DHX16, EIF4A3, GPKOW, HSPA8, ISY1, PLRG1, PPIE, PPIL1, PPIL2, PPIL3, PRCC, PRPF19, RBM22, RNF113A, SNW1, XAB2, ZNF830.
SMU1 acts on and is acted on by [catalysis, same complex, shared input] PQBP1, WBP11.
SMU1 is functionally linked, without direction, to [same complex, shared input] ALYREF, CDC40, CHERP, DDX23, DDX39B, DDX42, DDX46, DDX5, DHX15, DHX9, EFTUD2, FUS, GTF2F1, GTF2F2, HNRNPA1, HNRNPA2B1, HNRNPA3, HNRNPC, HNRNPD, HNRNPF, HNRNPH1, HNRNPH2, HNRNPK, HNRNPL, HNRNPM, HNRNPR, HNRNPU, IK, LSM2, LSM3, LSM4, LSM5, LSM6, LSM7, LSM8, MTREX, NCBP1, NCBP2, PCBP1, PCBP2, PHF5A, POLR2A, POLR2B, POLR2C, POLR2D, POLR2E, POLR2F, POLR2G, POLR2H, POLR2I, POLR2J, POLR2K, POLR2L, PPIH, PRP4K, PRPF3, PRPF31, PRPF4, PRPF40A, PRPF6, PRPF8, PTBP1, PUF60, RBM10, RBM17, RBM25, RBM39, RBM42, RBM5, RBMX, SART1, SF3A1, SF3A2, SF3A3, SF3B1, SF3B2, SF3B3, SF3B4, SF3B5, SF3B6, SMNDC1, SNRNP200, SNRNP27, SNRNP40, SNRNP70, SNRPA, SNRPA1, SNRPB, SNRPB2, SNRPC, SNRPD1, SNRPD2, SNRPD3, SNRPE, SNRPF, SNRPG, SNRPN, SNU13, SRRM1, SRRM2, SRRT, SRSF1, SRSF10, SRSF11, SRSF12, SRSF2, SRSF3, SRSF4, SRSF5, SRSF6, SRSF7, SRSF8, SRSF9, TCERG1, TRA2B, TXNL4A, U2AF1, U2AF1L4, U2AF2, U2SURP, USP39, YBX1.
SMU1 is functionally linked, without direction, to [shared input] CCAR1, DNAJC8, HTATSF1, PPP1R8, SUGP1.